Possible Homo sapiens genes, matched automatically to the figure's text: ATG16L1, RIPK2, NOD2, TRAF6
Possible Mus musculus genes, matched automatically to the figure's text: Atg16l1, Ripk2, Nod2, Traf6

Caption: NOD2 senses MDP and elicits immune responses. MDP-derived from bacterial cell wall can be transported into the cytosol by endo/phagosome through peptide transporters (e.g., SLC15A4). MDP activates NOD2 to initiate RIPK2 recruitment resulting in platform formation. This cytosolic NOD2-initiated structure localizes E3 ligases (e.g., TRAF6) to ubiquitinate NEMO, for which NEMO and TAK1 forms a complex near IKK. In addition to activating the mitogen-activated protein kinase (MAPK) pathway, TAK1 phosphorylates IKK to initiate the NF-κB signaling pathway. IκB-α is phosphorylated by IKK, which targets IκB-α to proteasome degradation. No longer restricted, free NF-κB translocates into the nucleus and activates various immune response genes. NOD2 also recruits ATG16L1 near the plasma membrane to promote autophagosome formation, known to degrade antigenic structures. The release of cytokines and chemokines, initiated by NOD2, recruits immune cells to influence Th1 and Th2 responses.
Paper: Nod2: A Critical Regulator of Ileal Microbiota and Crohn’s Disease. Tabasum Sidiq, et al. Front Immunol. 2016;7:367. PMC5028879, F1
Pathway figure: NOD2 senses MDP and elicits immune responses
